Candidate Homo sapiens genes, from OCR of the figure and alias matching: SLC7A11, SLC3A2, GPX4

Caption: The schematic illustration of CoCrMo‐Nanoparticles induced peri‐implant osteolysis by promoting osteoblast ferroptosis via regulating Nrf2‐ARE signalling pathway
Paper: CoCrMo‐Nanoparticles induced peri‐implant osteolysis by promoting osteoblast ferroptosis via regulating Nrf2‐ARE signalling pathway. Yiming Xu, et al. Cell Prolif. 2021 Dec;54(12):e13142. PMC8666286, F9
Pathway figure: CoCrMo‐Nanoparticles induced peri‐implant osteolysis by promoting osteoblast ferroptosis via regulating Nrf2‐ARE signalling pathway
